Methylglyoxal degradation in Neisseria meningitidis serogroup A / serotype 4A (strain DSM 15465 / Z2491)

Class: Secondary metabolite metabolism

Sub-pathway: (R)-lactate from methylglyoxal
Step 1 of 2: Lactoylglutathione lyase, gene gloA (NMA2147), UniProt P0A0T2, EC 4.4.1.5
  (R)-S-lactoylglutathione = methylglyoxal + glutathione [RHEA:19069]
  Cofactors: Ni(2+)
  Function: Catalyzes the conversion of hemimercaptal, formed from methylglyoxal and glutathione, to S-lactoylglutathione.
Step 2 of 2: Hydroxyacylglutathione hydrolase, gene gloB (NMA0444), UniProt A1IPQ8, EC 3.1.2.6
  an S-(2-hydroxyacyl)glutathione + H2O = a 2-hydroxy carboxylate + glutathione + H(+) [RHEA:21864]
  Cofactors: Zn(2+)
  Evidence for the pathway: by sequence model
